Organism: Mus musculus
Source: PhosphoSitePlus regulatory sites

Modified sites with a known effect (2):
- K1127 acetylation: EPLAPPIkPIKPVTR | process: transcription, induced | PMID 25751424
- K1130 acetylation: APPIKPIkPVTRNKA | process: transcription, induced | PMID 25751424

Protein: Kmt2a (lysine (K)-specific methyltransferase 2A)
Protein type: Cell cycle regulation; EC 2.1.1.43; METHYLTRANSFERASE; Methyltransferase; Methyltransferase, protein lysine; Oncoprotein; Transcription factor
UniProt: P55200
